3-phenylpropanoate degradation

Source: MetaCyc pathway diagram

Processes:
1. O2 + NADPH + benzoyl-CoA + H+ => NADP+ + H2O + 3-hydroxybenzoyl-CoA
2. O2 + 3-hydroxybenzoyl-CoA + A(H2) => H+ + coenzyme A + A + gentisate
3. ATP + 3-phenylpropanoate + coenzyme A => AMP + diphosphate + 3-phenylpropanoyl-CoA
   catalysed by: 3-phenylpropionic acid-CoA ligase
4. 3-phenylpropanoyl-CoA + A => A(H2) + a cinnamoyl-CoA
   catalysed by: 3-phenylpropionylCoA dehydrogenase
5. a cinnamoyl-CoA + H2O => 3-hydroxy-3-phenylpropanoyl-CoA
6. NAD+ + 3-hydroxy-3-phenylpropanoyl-CoA => NADH + H+ + 3-oxo-3-phenylpropanoyl-CoA
7. 3-oxo-3-phenylpropanoyl-CoA + coenzyme A => acetyl-CoA + benzoyl-CoA
   catalysed by: 3-ketoacyl-CoA thiolase [peroxisome]; EncJ; FadA
8. gentisate + O2 => 3-maleylpyruvate + H+
   catalysed by: NagI; SdgD; HbzE; gentisate 1,2-dioxygenase; XlnE (needs or is activated by Fe2+) (inhibited by Cu2+)
9. 3-maleylpyruvate => 3-fumarylpyruvate
   catalysed by: maleylpyruvate cis-trans isomerase; NagL
10. 3-fumarylpyruvate + H2O => fumarate + pyruvate + H+
   catalysed by: NagK; NaaD

Identifier: P281-PWY
